MNXR184356: reaction in the MetaNetX namespace

Reaction: sn-glycerol 3-phosphate + O-(S-hexadecanoylpantetheine-4'-phosphoryl)-L-serine residue = 1-hexadecanoyl-sn-glycero-3-phosphate + ACP
Not balanced or not checked.
Compounds:
- sn-glycerol 3-phosphate (MNXM66; chebi:57597), C3H7O6P, charge -2, SMILES O=P([O-])([O-])OC[C@H](O)CO
- O-(S-hexadecanoylpantetheine-4'-phosphoryl)-L-serine residue (MNXM728537; chebi:78483), C30H55N3O9PS*2, charge -1, SMILES [*]N[C@@H](COP(=O)([O-])OCC(C)(C)[C@@H](O)C(=O)NCCC(=O)NCCSC(=O)CCCCCCCCCCCCCCC)C([*])=O
- 1-hexadecanoyl-sn-glycero-3-phosphate (MNXM732965; chebi:57518), C19H37O7P, charge -2, SMILES CCCCCCCCCCCCCCCC(=O)OC[C@@H](O)COP(=O)([O-])[O-]
- ACP (MNXM740696; seedM:cpd11493)

The same reaction in each source database:
- ModelSEED rxn41994: H+ + Glycerol-3-phosphate + Palmitoyl-ACP = 1-Palmitoylglycerol 3-phosphate + ACP
